Organism: Homo sapiens

Complexes listed under this subunit:
1. [this subunit] x2 [PDB; PDB:6nfy, PDB:7r9t, PDB:8fko, PDB:7r9n, PDB:6nfz, PDB:9n7r, PDB:8xn7, PDB:9nc2]

Subunit: MAP4K1